MNXR134909: 4-methyl-trans-pent-2-enoyl-ACP:NADP+ oxidoreductase (A-specific)

Reaction: NADP(+) (MNXM5) + 4-methyl-pentanoyl-ACP (MNXM8148) = NADPH (MNXM738702) + 4-methyl-trans-pent-2-enoyl-ACP (MNXM8150)
Not balanced or not checked.
Compounds:
- NADP(+) (MNXM5; chebi:58349), C21H25N7O17P3, charge -3, SMILES NC(=O)C1=CC=C[N+]([C@@H]2O[C@H](COP(=O)([O-])OP(=O)([O-])OC[C@H]3O[C@@H](N4C=NC5=C4N=CN=C5N)[C@H](OP(=O)([O-])[O-])[C@@H]3O)[C@@H](O)[C@H]2O)=C1
- 4-methyl-pentanoyl-ACP (MNXM8148; seedM:cpd11549)
- NADPH (MNXM738702; chebi:57783), C21H26N7O17P3, charge -4, SMILES NC(=O)C1=CN([C@@H]2O[C@H](COP(=O)([O-])OP(=O)([O-])OC[C@H]3O[C@@H](N4C=NC5=C4N=CN=C5N)[C@H](OP(=O)([O-])[O-])[C@@H]3O)[C@@H](O)[C@H]2O)C=CC1
- 4-methyl-trans-pent-2-enoyl-ACP (MNXM8150; seedM:cpd11548)
EC numbers: 1.3.1.0

The same reaction in each source database:
- ModelSEED rxn05412 (4-methyl-trans-pent-2-enoyl-ACP:NADP+ oxidoreductase (A-specific)): NADPH + H+ + 4-methyl-trans-pent-2-enoyl-ACP = NADP + 4-methyl-pentanoyl-ACP
